RHEA:49844: (-)-dehydrodiconiferyl acid + a quinone = (-)-dehydrodiconiferyl acid ketone + a quinol

Left side:
- (-)-dehydrodiconiferyl acid [glycosmisate]: CHEBI:131932; formula C20H19O7, charge -1; SMILES COc1cc([C@@H]2Oc3c(OC)cc(/C=C/C(=O)[O-])cc3[C@H]2CO)ccc1O
- a quinone [1,4-benzoquinones]: CHEBI:132124; formula C6O2R4, charge 0; SMILES [1*]C1=C([2*])C(=O)C([3*])=C([4*])C1=O
Right side:
- (-)-dehydrodiconiferyl acid ketone [(−)-DCA-CL(1−)]: CHEBI:131933; formula C20H17O7, charge -1; SMILES COc1cc([C@@H]2Oc3c(OC)cc(/C=C/C(=O)[O-])cc3[C@H]2C=O)ccc1O
- a quinol [hydroquinones]: CHEBI:24646; formula C6H2O2R4, charge 0; SMILES [1*]c1c([2*])c(O)c([3*])c([4*])c1O
Reaction SMILES (left to right): COC1=CC([C@@H]2OC3=C(OC)C=C(/C=C/C(=O)[O-])C=C3[C@H]2CO)=CC=C1O.[1*]C1=C([2*])C(=O)C([3*])=C([4*])C1=O>>COC1=CC([C@@H]2OC3=C(OC)C=C(/C=C/C(=O)[O-])C=C3[C@H]2C=O)=CC=C1O.[1*]C1=C(O)C([4*])=C([3*])C(O)=C1[2*]
Status: approved, chemically balanced.
Cross-references: MetaCyc RXN-15823
Comment: RHEA:49844 part of RHEA:49840

Literature: PMID:26362985
